Fkbp4, FK506 binding protein 4 (Mus musculus)
=============================================

Lipid-related gene in the LIPID MAPS Proteome Database (LMP005197). Gene ID 14228. UniProt P30416.

Synonyms: 59kDa; AL022792; AW208983; FKBP-4; FKBP-52; FKBP52; FKPB52; p59
Alternate names: peptidyl-prolyl cis-trans isomerase FKBP4; HBI; FKBP59; rotamase; 52 kDa FKBP; PPIase FKBP4; 59 kDa immunophilin; immunophilin FKBP52; FK506-binding protein 4; HSP-binding immunophilin; 52 kDa FK506-binding protein
Map Location: 6 F3 6
EC Number: 5.2.1.8
Catalytic Activity: Peptidylproline (omega=180) = peptidylproline (omega=0).
Enzyme Regulation: Inhibited by FK506. {ECO:0000250}.
Function: Immunophilin protein with PPIase and co-chaperone activities. Component of steroid receptors heterocomplexes through interaction with heat-shock protein 90 (HSP90). May play a role in the intracellular trafficking of heterooligomeric forms of steroid hormone receptors between cytoplasm and nuclear compartments. The isomerase activity controls neuronal growth cones via regulation of TRPC1 channel opening. Acts also as a regulator of microtubule dynamics by inhibiting MAPT/TAU ability to promote microtubule assembly. May have a protective role against oxidative stress in mitochondria. {ECO:0000269 PubMed:11278753, ECO:0000269 PubMed:11751894, ECO:0000269 PubMed:8341706}.
Ptm: Phosphorylation by CK2 results in loss of HSP90 binding activity.
Similarity: Contains 2 PPIase FKBP-type domains. {ECO:0000255 PROSITE-ProRule:PRU00277}.
Similarity: Contains 3 TPR repeats. {ECO:0000255 PROSITE- ProRule:PRU00339}.
Subcellular Location: Cytoplasm, cytosol. Mitochondrion {ECO:0000250}. Nucleus. Cytoplasm, cytoskeleton {ECO:0000250}. Note=Shuttles from mitochondria to nucleus; co-localizes in mitochondria with the glucocorticoid receptor. {ECO:0000250}.
Subunit: Homodimer (By similarity). Associates with HSP90AA1 and HSPA1A/HSPA1B in steroid hormone receptor complexes. Also interacts with peroxisomal phytanoyl-CoA alpha-hydroxylase (PHYH). Interacts with NR3C1 and dynein. Interacts with HSF1 in the HSP90 complex. Associates with tubulin. Interacts with MAPT/TAU. Interacts (via TPR domain) with S100A1, S100A2 and S100A6; the interaction is Ca(2+) dependent. Interaction with S100A1 and S100A2 (but not with S100A6) leads to inhibition of FKBP4-HSP90 interaction. Interacts with dynein; contributes to NR3C1 transport to the nucleus. {ECO:0000250, ECO:0000269 PubMed:11278753, ECO:0000269 PubMed:11751894, ECO:0000269 PubMed:9195923}.
KEGG pathways: Estrogen signaling pathway
Reactome pathways: Attenuation phase; HSF1-dependent transactivation
GO function: ATP binding (IDA); FK506 binding (IBA); GTP binding (IDA); glucocorticoid receptor binding (IDA); heat shock protein binding (IDA); peptidyl-prolyl cis-trans isomerase activity (ISS); phosphoprotein binding (IDA); poly(A) RNA binding (IEA)
GO process: androgen receptor signaling pathway (IMP); chaperone-mediated protein folding (ISS); copper ion transport (IEA); embryo implantation (IMP); male sex differentiation (IMP); negative regulation of microtubule polymerization (IEA); negative regulation of microtubule polymerization or depolymerization (ISS); negative regulation of neuron projection development (ISS); prostate gland development (IMP); protein complex localization (IDA); protein peptidyl-prolyl isomerization (IBA); reproductive structure development (IMP); steroid hormone receptor complex assembly (IDA)
GO component: axonal growth cone (ISS); cytosol (ISS); endoplasmic reticulum membrane (IBA); extracellular vesicular exosome (IEA); microtubule (IEA); mitochondrion (IEA); neuronal cell body (IEA); nucleus (IDA); perinuclear region of cytoplasm (IEA)
Domains: Peptidyl-prolyl cis-trans isomerase, FKBP-type; Peptidyl-prolyl cis-trans isomerase, FKBP-type, domain; Tetratricopeptide TPR1; Tetratricopeptide repeat; Tetratricopeptide repeat-containing domain; Tetratricopeptide-like helical domain